L 158809
Rattus norvegicus, Comparative Toxicogenomics Database, MeSH C070967

L 158809 results in decreased expression of protein:
- Hpse (PMID 16899518)
